Enzyme: PDK1 (pyruvate dehydrogenase kinase 1)
Species: Homo sapiens
Database: iPTMnet

Substrates (phosphorylation sites) (9):
- AKT1 (AKT serine/threonine kinase 1): S473 (HPRD); T308 (HPRD); PMID 11278835
- AKT2 (AKT serine/threonine kinase 2): T309 (neXtProt); PMID 9512493
- AKT3 (AKT serine/threonine kinase 3): S120 (HPRD); T305 (neXtProt); PMID 9512493
- ITGB3 (integrin subunit beta 3): T779 (HPRD); PMID 10896934, 18578522
- PDHA1 (pyruvate dehydrogenase E1 subunit alpha 1): S232 (HPRD); S293 (HPRD); S300 (HPRD); S232 (neXtProt); S293 (neXtProt); S300 (neXtProt); S232 (UniProt); S293 (UniProt); S300 (UniProt); PMID 15302935, 18088087, 18212344, 18691976, 18767875, 19415658, 20058876, 20068231, 20166139, 11485553, 11486000, 12676647 and 1 more
- PDHA2 (pyruvate dehydrogenase E1 subunit alpha 2): S291 (neXtProt); S291 (SIGNOR); S291 (UniProt); PMID 16436377
- PDK1 (pyruvate dehydrogenase kinase 1): S25 (HPRD); S393 (HPRD); S396 (HPRD); PMID 12177059
- PKN2 (protein kinase N2): T816 (HPRD); T951 (HPRD); T816 (SIGNOR); PMID 10753910, 18669648
- RPS6KB1 (ribosomal protein S6 kinase B1): T390 (HPRD); PMID 11279232, 18669648, 20068231
